SMAD4 Inactivation in Epithelial–Mesenchymal Plasticity of Pancreatic Ductal Adenocarcinoma: The Missing Link?
The Role of SMAD4 Inactivation in Epithelial–Mesenchymal Plasticity of Pancreatic Ductal Adenocarcinoma: The Missing Link?. Marie-Lucie Racu, et al. Cancers (Basel). 2022 Feb;14(4):973. PMC8870198, F1

Schematic representation of the canonical and non-canonical TGF-beta signaling pathways. TGF-beta or other types of ligands will bind to TGFBR2, which recruits and phosphorylates TGFBR1. In the canonical TGF-beta pathway, TGFBR1 phosphorylates R-Smads, SMAD2 and SMAD3. The Co-Smad, SMAD4, will form a heteromeric complex with the phosphorylated R-Smads and translocate to the nucleus. Once in the nucleus, Smad proteins interact with transcription factors (TFs) and co-activators/co-repressors to regulate gene transcription. I-Smads, SMAD6 and SMAD7 regulate TGF-beta signaling. The non-canonical TGF-beta signaling regroups MAP kinases including ERK1/2, p38 and JNK; the cell survival mediators PI3k/Akt/mTOR; inflammation mediators, such as NF-kB; small GTP-binding proteins, such as Ras, RhoA, Rac and Cdc42; and nonreceptor protein tyrosine kinases including PP2A, Src and FAK.

Candidate Homo sapiens genes, from OCR of the figure and alias matching: SMAD2, SMAD3, SMAD4, SMAD7, SMAD6, TF, MTOR, CDC42, RHOA
Candidate Mus musculus genes, from OCR of the figure and alias matching: Smad2, Smad3, Smad4, Smad7, Smad6, Mtor, ras, Cdc42, Rhoa
